Organism: Homo sapiens
Source: Lambert2018, tfcat annot

Members (2):
- HMGB2, MTA1

Category: DNA-Binding: non-sequence-specific;Non-specific DNA;TF Binding: TF co-factor binding;TF Gene